Reaction: (1S,2S,4S)-dihydrocarveol + NADP(+) = (R)-(+)-citronellal + NADPH
Not balanced or not checked.
Compounds:
- (1S,2S,4S)-dihydrocarveol (MNXM4908; chebi:50235), C10H18O, charge 0, SMILES C=C(C)[C@H]1CC[C@H](C)[C@@H](O)C1
- NADP(+) (MNXM5; chebi:58349), C21H25N7O17P3, charge -3, SMILES NC(=O)C1=CC=C[N+]([C@@H]2O[C@H](COP(=O)([O-])OP(=O)([O-])OC[C@H]3O[C@@H](N4C=NC5=C4N=CN=C5N)[C@H](OP(=O)([O-])[O-])[C@@H]3O)[C@@H](O)[C@H]2O)=C1
- (R)-(+)-citronellal (MNXM5387; chebi:299), C10H18O, charge 0, SMILES CC(C)=CCC[C@@H](C)CC=O
- NADPH (MNXM738702; chebi:57783), C21H26N7O17P3, charge -4, SMILES NC(=O)C1=CN([C@@H]2O[C@H](COP(=O)([O-])OP(=O)([O-])OC[C@H]3O[C@@H](N4C=NC5=C4N=CN=C5N)[C@H](OP(=O)([O-])[O-])[C@@H]3O)[C@@H](O)[C@H]2O)C=CC1

The same reaction in each source database:
- ModelSEED: NADP + H+ + (1S,2S,4S)-Dihydrocarveol = NADPH + (R)-(+)-Citronellal

Names: alcohol dehydrogenase [NAD(P)+]; ALCOHOL-DEHYDROGENASE-NADP+-RXN.c.metaexp.CPD-10026_CPD-12885_NADP_NADPH; alcohol dehydrogenase [NAD(P)]; alcohol:NAD(P)+ oxidoreductase; aldehyde reductase (NADPH/NADH); retinal reductase; alcohol dehydrogenase [NAD(P)(+)]
EC numbers: 1.1.1.71 (alcohol dehydrogenase [NAD(P)(+)])
Source identifiers: ModelSEED rxn35754
MetaNetX MNXR181090
